diglycyl-histidine
Homo sapiens, Comparative Toxicogenomics Database, MeSH C037026

Interactions in context:
- [diglycyl-histidine co-treated with Copper] inhibits the reaction [TNF protein results in increased secretion of IL6 protein] (PMID 23285694)
- diglycyl-histidine inhibits the reaction [TNF protein results in increased secretion of IL6 protein] (PMID 23285694)
